Regulon: SoxR regulon
Organism: Escherichia coli str. K-12 substr. MG1655
Source: RegPrecise 3
Regulator type: Transcription factor
Regulation mode: activator (repressor)
Size: 2 genes in 2 operons
Method: comparative genomics reconstruction; positions are relative to the first gene's start codon
Biological process: Superoxide stress response
Effector: Paraquat
Regulator family: MerR
Regulator locus tag: b4063
Regulog: SoxR - Enterobacteriales

Regulated operons:
- soxS. Site: ACCTCAAGTTAACTTGAGGA at -75 (score 7.4). Genes: soxS (b4062): Transcriptional activator of superoxide response regulon, AraC family.
- soxR. Site: TCCTCAAGTTAACTTGAGGT at -30 (score 7.4). Genes: soxR (b4063): Redox-sensitive transcriptional activator, MerR family.
